E3 ubiquitin ligase: COP1 (COP1 E3 ubiquitin ligase)
Species: Homo sapiens
Database: UbiBrowser, known E3 ligase substrates
Description: E3 family: RING

Substrates (23):
- ACACA (acetyl-CoA carboxylase alpha): PMID 22199232
- ACACB (acetyl-CoA carboxylase beta): PMID 22199232
- CCT4 (chaperonin containing TCP1 subunit 4): PMID 24298020
- CDKN1B (cyclin dependent kinase inhibitor 1B): COP1 enhances ubiquitin-mediated degradation of p27Kip1 to promote cancer cell growth; PMID 26254224
- COP1 (COP1 E3 ubiquitin ligase): PMID 22199232
- CRTC1 (CREB regulated transcription coactivator 1): Finally, SIK1-induced ubiquitination of CRTC1 was mediated by RFWD2 ubiquitin ligase at a site not equivalent to K628 in CRTC2; PMID 29408765
- CRTC2 (CREB regulated transcription coactivator 2): PMID 22199232
- CTNNB1 (catenin beta 1): PMID 25311538
- DCTN6 (dynactin subunit 6): Further exploration unveiled that RFWD2 meditated P27 ubiquitination via interacting with RCHY1, which served as an E3 ubiquitin ligase of P27; PMID 33968945
- ETV1 (ETS variant transcription factor 1): PMID 20062082
- ETV4 (ETS variant transcription factor 4): In this study, we report that the PEA3 group members interact with the mammalian really interesting new gene (RING) E3 ubiquitin ligase constitutive photomorphogenetic 1 (COP1), which mediates ubiquitylation and subsequent proteasome degradation of the p53 and c-Jun transcription factors; PMID 20062082
- ETV5 (ETS variant transcription factor 5): PMID 20062082
- FOXO4 (forkhead box O4): Mechanistic studies show that CSN6 binds and regulates FOXO4 stability through enhancing the E3 ligase activity of COP1, and that COP1 directly interacts with FOXO4 through a VP motif on FOXO4 and accelerates the ubiquitin-mediated degradation of FOXO4; PMID 33101846
- JUN (Jun proto-oncogene, AP-1 transcription factor subunit): Characterization of human constitutive photomorphogenesis protein 1, a RING finger ubiquitin ligase that interacts with Jun transcription factors and modulates their transcriptional activity.; PMID 12615916
- MMP1 (matrix metallopeptidase 1): PMID 12615916
- MTA1 (metastasis associated 1): E3 ubiquitin ligase COP1 regulates the stability and functions of MTA1.; PMID 19805145
- NT5E (5'-nucleotidase ecto): CONCLUSIONS: MiR-340-5p promoted CD8+ T-TIL infiltration and antitumor function by regulating KMT5A and COP1 and further activating CD73 ubiquitination; PMID 33168024
- PCDH9 (protocadherin 9): Furthermore, we identified that the type of COP1 mediated PCDH9 ubiquitination was Lys48-linked polyubiquitination.; PMID 35084653
- SFN (stratifin): PMID 22199232
- SIRT1 (sirtuin 1): COP1 was a new E3 ubiquitin ligase for SIRT1.; PMID 31125554
- SOX2 (SRY-box transcription factor 2): Here we show that the RING-finger ubiquitin ligase complex CUL4ADET1-COP1 and the deubiquitylase OTUD7B govern Sox2 protein stability during neural progenitor cells (NPCs) differentiation; PMID 30405104
- STAT3 (signal transducer and activator of transcription 3): We found that miR-424 targets the E3 ubiquitin ligase COP1 and identified STAT3 as a key substrate of COP1 in promoting tumorigenic and cancer stem-like properties in prostate epithelial cells; PMID 27820701
- TP53 (tumor protein p53): Moreover, COP1 serves as an E3 ubiquitin ligase for p53 in vitro and in vivo, and inhibits p53-dependent transcription and apoptosis; PMID 15103385
